iKS1317 (BioModels BIOMD0000001087): Reactions with no subsystem (part 1 of 5)
Organism: an unnamed organism
574 reactions and 365 genes.

1. 5-dehydro-D-gluconate reductase, EC 1.1.1.69
   5-Dehydro-D-gluconate + H+ + Nicotinamide adenine dinucleotide phosphate - reduced <=> D-Gluconate + Nicotinamide adenine dinucleotide phosphate  (cytoplasm)
   Genes: SCI30A.02

2. 6-phospho-beta-glucosidase, EC 3.2.1.86
   H2O + Salicin 6-phosphate => 2-(Hydroxymethyl)phenol + D-Glucose 6-phosphate  (cytoplasm)
   Genes: SC6D10.04 or SC5A7.20

3. alpha,alpha-trehalose-phosphate synthase (UDP-forming), EC 2.4.1.15
   D-Glucose 6-phosphate + UDPglucose => H+ + alpha,alpha'-Trehalose 6-phosphate + UDP  (cytoplasm)
   Genes: SCD95A.23c

4. glucose-6-phosphate isomerase, EC 5.3.1.9
   D-Glucose 6-phosphate <=> D-Fructose 6-phosphate  (cytoplasm)
   Genes: pgi or pgi

5. mannose-6-phosphate isomerase, EC 5.3.1.8
   D-Mannose 6-phosphate <=> D-Fructose 6-phosphate  (cytoplasm)
   Genes: SCO3025

6. transaldolase, EC 2.2.1.2
   Glyceraldehyde 3-phosphate + Sedoheptulose 7-phosphate <=> D-Erythrose 4-phosphate + D-Fructose 6-phosphate  (cytoplasm)
   Genes: SCO1936 or tal1

7. myo-Inositol-1-phosphate synthase, EC 5.5.1.4
   D-Glucose 6-phosphate => 1D-myo-Inositol 1-phosphate  (cytoplasm)
   Genes: SCE29.12c or SCH24.21c or SC3F9.08

8. glucose 6-phosphate dehydrogenase, EC 1.1.1.49
   D-Glucose 6-phosphate + Nicotinamide adenine dinucleotide phosphate => 6-phospho-D-glucono-1,5-lactone + H+ + Nicotinamide adenine dinucleotide phosphate - reduced  (cytoplasm)
   Genes: SCO1937 or SCO6661

9. beta-D-glucose-6-phosphate:NAD+ 1-oxidoreductase, EC 1.1.1.363
   beta-D-glucose-6-phosphate + Nicotinamide adenine dinucleotide <=> 6-phospho-D-glucono-1,5-lactone + H+ + Nicotinamide adenine dinucleotide - reduced  (cytoplasm)
   Genes: SCO1937 or SCO6661

10. alpha-amylase
   1,4-alpha-D-glucan => Maltohexaose  (extracellular)
   Genes: SC10B7.21c

11. Maltodextrin glucosidase (maltohexaose)
   H2O + Maltohexaose => D-Glucose + Maltopentaose  (extracellular)
   Genes: aml or amlB

12. Maltodextrin glucosidase (maltopentaose)
   H2O + Maltopentaose => D-Glucose + Maltotetraose  (extracellular)
   Genes: aml or amlB

13. Maltodextrin glucosidase (maltotetraose)
   H2O + Maltotetraose => D-Glucose + Maltotriose  (extracellular)
   Genes: aml or amlB

14. Maltodextrin glucosidase (maltotriose), EC 3.2.1.20
   H2O + Maltotriose => D-Glucose + Maltose  (extracellular)
   Genes: aml or amlB

15. acetyl-CoA synthase (propionate), EC 6.2.1.1
   ATP + Coenzyme A + Propionate (n-C3:0) => AMP + Propanoyl-CoA + Diphosphate  (cytoplasm)
   Genes: SCO3563 or SC2G5.16

16. Propionyl-CoA-ACP transacylase, EC 2.3.1.180
   acyl carrier protein + Propanoyl-CoA <=> Coenzyme A + Propionyl-ACP (n-C3:0ACP)  (cytoplasm)
   Genes: (SCO1271 or SCO2388 or SCO6564) and (acpP or SCF11.29c or 2SCG18.14c or 2SCG18.19c)

17. 3-oxoacyl-[acyl-carrier-protein] synthase (n-C5:0), EC 2.3.1.179
   H+ + Malonyl-[acyl-carrier protein] + Propionyl-ACP (n-C3:0ACP) => 3-Oxopentanoyl-[acyl-carrier protein] + acyl carrier protein + CO2  (cytoplasm)
   Genes: SCO0548 or SCO2390 or SCO1266 or SCO3248

18. 3-oxoacyl-[acyl-carrier-protein] reductase (n-C5:0), EC 1.1.1.100
   3-Oxopentanoyl-[acyl-carrier protein] + H+ + Nicotinamide adenine dinucleotide phosphate - reduced <=> (R)-3-Hydroxypentanoyl-[acyl-carrier protein] + Nicotinamide adenine dinucleotide phosphate  (cytoplasm)
   Genes: fabG or fabG or SCO1346 or SCO1815 or SCI8.16 or SCO3502 or fabG or SCD31.06 or SCO6264 or SCO7266

19. 3-hydroxyacyl-[acyl-carrier-protein] dehydratase (n-C5:0), EC 4.2.1.58
   (R)-3-Hydroxypentanoyl-[acyl-carrier protein] => H2O + trans-pent-2-enoyl-[acyl-carrier protein]  (cytoplasm)

20. enoyl-[acyl-carrier-protein] reductase (NADH) (n-C5:0), EC 1.3.1.9
   H+ + Nicotinamide adenine dinucleotide - reduced + trans-pent-2-enoyl-[acyl-carrier protein] => Nicotinamide adenine dinucleotide + Pentanoyl-ACP (n-C5:0ACP)  (cytoplasm)
   Genes: SCO1814

21. 3-oxoacyl-[acyl-carrier-protein] synthase (n-C7:0), EC 2.3.1.179
   H+ + Malonyl-[acyl-carrier protein] + Pentanoyl-ACP (n-C5:0ACP) => 3-Oxoheptanoyl-[acyl-carrier protein] + acyl carrier protein + CO2  (cytoplasm)
   Genes: SCO0548 or SCO2390 or SCO1266 or SCO3248

22. 3-oxoacyl-[acyl-carrier-protein] reductase (n-C7:0), EC 1.1.1.100
   3-Oxoheptanoyl-[acyl-carrier protein] + H+ + Nicotinamide adenine dinucleotide phosphate - reduced <=> (R)-3-Hydroxyheptanoyl-[acyl-carrier protein] + Nicotinamide adenine dinucleotide phosphate  (cytoplasm)
   Genes: fabG or fabG or SCO1346 or SCO1815 or SCI8.16 or SCO3502 or fabG or SCD31.06 or SCO6264 or SCO7266

23. 3-hydroxyacyl-[acyl-carrier-protein] dehydratase (n-C7:0), EC 4.2.1.58
   (R)-3-Hydroxyheptanoyl-[acyl-carrier protein] => H2O + trans-hep-2-enoyl-[acyl-carrier protein]  (cytoplasm)

24. enoyl-[acyl-carrier-protein] reductase (NADH) (n-C7:0), EC 1.3.1.9
   H+ + Nicotinamide adenine dinucleotide - reduced + trans-hep-2-enoyl-[acyl-carrier protein] => Heptanoyl-ACP (n-C7:0ACP) + Nicotinamide adenine dinucleotide  (cytoplasm)
   Genes: SCO1814

25. 3-oxoacyl-[acyl-carrier-protein] synthase (n-C9:0), EC 2.3.1.179
   H+ + Heptanoyl-ACP (n-C7:0ACP) + Malonyl-[acyl-carrier protein] => 3-Oxononanoyl-[acyl-carrier protein] + acyl carrier protein + CO2  (cytoplasm)
   Genes: SCO0548 or SCO2390 or SCO1266 or SCO3248

26. 3-oxoacyl-[acyl-carrier-protein] reductase (n-C9:0), EC 1.1.1.100
   3-Oxononanoyl-[acyl-carrier protein] + H+ + Nicotinamide adenine dinucleotide phosphate - reduced <=> (R)-3-Hydroxynonanoyl-[acyl-carrier protein] + Nicotinamide adenine dinucleotide phosphate  (cytoplasm)
   Genes: fabG or fabG or SCO1346 or SCO1815 or SCI8.16 or SCO3502 or fabG or SCD31.06 or SCO6264 or SCO7266

27. 3-hydroxyacyl-[acyl-carrier-protein] dehydratase (n-C9:0), EC 4.2.1.58
   (R)-3-Hydroxynonanoyl-[acyl-carrier protein] => H2O + trans-non-2-enoyl-[acyl-carrier protein]  (cytoplasm)

28. enoyl-[acyl-carrier-protein] reductase (NADH) (n-C9:0), EC 1.3.1.9
   H+ + Nicotinamide adenine dinucleotide - reduced + trans-non-2-enoyl-[acyl-carrier protein] => Nicotinamide adenine dinucleotide + Nonanoyl-ACP (n-C9:0ACP)  (cytoplasm)
   Genes: SCO1814

29. 3-oxoacyl-[acyl-carrier-protein] synthase (n-C11:0), EC 2.3.1.179
   H+ + Malonyl-[acyl-carrier protein] + Nonanoyl-ACP (n-C9:0ACP) => 3-Oxoundecanoyl-[acyl-carrier protein] + acyl carrier protein + CO2  (cytoplasm)
   Genes: SCO0548 or SCO2390 or SCO1266 or SCO3248

30. 3-oxoacyl-[acyl-carrier-protein] reductase (n-C11:0), EC 1.1.1.100
   3-Oxoundecanoyl-[acyl-carrier protein] + H+ + Nicotinamide adenine dinucleotide phosphate - reduced <=> (R)-3-Hydroxyundecanoyl-[acyl-carrier protein] + Nicotinamide adenine dinucleotide phosphate  (cytoplasm)
   Genes: fabG or fabG or SCO1346 or SCO1815 or SCI8.16 or SCO3502 or fabG or SCD31.06 or SCO6264 or SCO7266

31. 3-hydroxyacyl-[acyl-carrier-protein] dehydratase (n-C11:0), EC 4.2.1.58
   (R)-3-Hydroxyundecanoyl-[acyl-carrier protein] => H2O + trans-undec-2-enoyl-[acyl-carrier protein]  (cytoplasm)

32. enoyl-[acyl-carrier-protein] reductase (NADH) (n-C11:0), EC 1.3.1.9
   H+ + Nicotinamide adenine dinucleotide - reduced + trans-undec-2-enoyl-[acyl-carrier protein] => Nicotinamide adenine dinucleotide + Undecanoyl-ACP (n-C11:0ACP)  (cytoplasm)
   Genes: SCO1814

33. 3-oxoacyl-[acyl-carrier-protein] synthase (n-C13:0), EC 2.3.1.179
   H+ + Malonyl-[acyl-carrier protein] + Undecanoyl-ACP (n-C11:0ACP) => 3-Oxotridecanoyl-[acyl-carrier protein] + acyl carrier protein + CO2  (cytoplasm)
   Genes: SCO0548 or SCO2390 or SCO1266 or SCO3248

34. 3-oxoacyl-[acyl-carrier-protein] reductase (n-C13:0), EC 1.1.1.100
   3-Oxotridecanoyl-[acyl-carrier protein] + H+ + Nicotinamide adenine dinucleotide phosphate - reduced <=> (R)-3-Hydroxytridecanoyl-[acyl-carrier protein] + Nicotinamide adenine dinucleotide phosphate  (cytoplasm)
   Genes: fabG or fabG or SCO1346 or SCO1815 or SCI8.16 or SCO3502 or fabG or SCD31.06 or SCO6264 or SCO7266

35. 3-hydroxyacyl-[acyl-carrier-protein] dehydratase (n-C13:0), EC 4.2.1.58
   (R)-3-Hydroxytridecanoyl-[acyl-carrier protein] => H2O + trans-tridec-2-enoyl-[acyl-carrier protein]  (cytoplasm)

36. enoyl-[acyl-carrier-protein] reductase (NADH) (n-C13:0), EC 1.3.1.9
   H+ + Nicotinamide adenine dinucleotide - reduced + trans-tridec-2-enoyl-[acyl-carrier protein] => Nicotinamide adenine dinucleotide + Tridecanoyl-ACP (n-C13:0ACP)  (cytoplasm)
   Genes: SCO1814

37. 3-oxoacyl-[acyl-carrier-protein] synthase (n-C15:0), EC 2.3.1.179
   H+ + Malonyl-[acyl-carrier protein] + Tridecanoyl-ACP (n-C13:0ACP) => 3-Oxopentadecanoyl-[acyl-carrier protein] + acyl carrier protein + CO2  (cytoplasm)
   Genes: SCO0548 or SCO2390 or SCO1266 or SCO3248

38. 3-oxoacyl-[acyl-carrier-protein] reductase (n-C15:0), EC 1.1.1.100
   3-Oxopentadecanoyl-[acyl-carrier protein] + H+ + Nicotinamide adenine dinucleotide phosphate - reduced <=> (R)-3-Hydroxypentadecanoyl-[acyl-carrier protein] + Nicotinamide adenine dinucleotide phosphate  (cytoplasm)
   Genes: fabG or fabG or SCO1346 or SCO1815 or SCI8.16 or SCO3502 or fabG or SCD31.06 or SCO6264 or SCO7266

39. 3-hydroxyacyl-[acyl-carrier-protein] dehydratase (n-C15:0), EC 4.2.1.58
   (R)-3-Hydroxypentadecanoyl-[acyl-carrier protein] => H2O + trans-pentadec-2-enoyl-[acyl-carrier protein]  (cytoplasm)

40. enoyl-[acyl-carrier-protein] reductase (NADH) (n-C15:0), EC 1.3.1.9
   H+ + Nicotinamide adenine dinucleotide - reduced + trans-pentadec-2-enoyl-[acyl-carrier protein] => Nicotinamide adenine dinucleotide + Pentadecanoyl-ACP (n-C15:0ACP)  (cytoplasm)
   Genes: SCO1814

41. 3-oxoacyl-[acyl-carrier-protein] synthase (n-C17:0), EC 2.3.1.179
   H+ + Malonyl-[acyl-carrier protein] + Pentadecanoyl-ACP (n-C15:0ACP) => 3-Oxoheptadecanoyl-[acyl-carrier protein] + acyl carrier protein + CO2  (cytoplasm)
   Genes: SCO0548 or SCO2390 or SCO1266 or SCO3248

42. 3-oxoacyl-[acyl-carrier-protein] reductase (n-C17:0), EC 1.1.1.100
   3-Oxoheptadecanoyl-[acyl-carrier protein] + H+ + Nicotinamide adenine dinucleotide phosphate - reduced <=> (R)-3-Hydroxyheptadecanoyl-[acyl-carrier protein] + Nicotinamide adenine dinucleotide phosphate  (cytoplasm)
   Genes: fabG or fabG or SCO1346 or SCO1815 or SCI8.16 or SCO3502 or fabG or SCD31.06 or SCO6264 or SCO7266

43. 3-hydroxyacyl-[acyl-carrier-protein] dehydratase (n-C17:0), EC 4.2.1.58
   (R)-3-Hydroxyheptadecanoyl-[acyl-carrier protein] => H2O + trans-heptadec-2-enoyl-[acyl-carrier protein]  (cytoplasm)

44. enoyl-[acyl-carrier-protein] reductase (NADH) (n-C17:0), EC 1.3.1.9
   H+ + Nicotinamide adenine dinucleotide - reduced + trans-heptadec-2-enoyl-[acyl-carrier protein] => Heptadecanoyl-ACP (n-C17:0ACP) + Nicotinamide adenine dinucleotide  (cytoplasm)
   Genes: SCO1814

45. acyl-(acyl carrier protein):phosphate acyltransferase (C17:0)
   H+ + Heptadecanoyl-ACP (n-C17:0ACP) + Phosphate => acyl carrier protein + heptadecanoyl-phosphate (n-C17:0)  (cytoplasm)

46. 2-Methyl-butanoyl-CoA-ACP transacylase, EC 2.3.1.180
   2-Methylbutanoyl-CoA + acyl carrier protein <=> Ante-isovaleryl-ACP (ante-iso-C5:0ACP) + Coenzyme A  (cytoplasm)
   Genes: (SCO1271 or SCO2388 or SCO6564) and (acpP or SCF11.29c or 2SCG18.14c or 2SCG18.19c)

47. 3-oxoacyl-[acyl-carrier-protein] synthase (ante-iso-C7:0), EC 2.3.1.179
   Ante-isovaleryl-ACP (ante-iso-C5:0ACP) + H+ + Malonyl-[acyl-carrier protein] => 3-Oxoante-isoheptanoyl-[acyl-carrier protein] + acyl carrier protein + CO2  (cytoplasm)
   Genes: SCO0548 or SCO2390 or SCO1266 or SCO3248

48. 3-oxoacyl-[acyl-carrier-protein] reductase (ante-iso-C7:0), EC 1.1.1.100
   3-Oxoante-isoheptanoyl-[acyl-carrier protein] + H+ + Nicotinamide adenine dinucleotide phosphate - reduced <=> (R)-3-Hydroxyante-isoheptanoyl-[acyl-carrier protein] + Nicotinamide adenine dinucleotide phosphate  (cytoplasm)
   Genes: fabG or fabG or SCO1346 or SCO1815 or SCI8.16 or SCO3502 or fabG or SCD31.06 or SCO6264 or SCO7266

49. 3-hydroxyacyl-[acyl-carrier-protein] dehydratase (ante-iso-C7:0), EC 4.2.1.58
   (R)-3-Hydroxyante-isoheptanoyl-[acyl-carrier protein] => H2O + trans-ante-isohep-2-enoyl-[acyl-carrier protein]  (cytoplasm)

50. enoyl-[acyl-carrier-protein] reductase (NADH) (ante-iso-C7:0), EC 1.3.1.9
   H+ + Nicotinamide adenine dinucleotide - reduced + trans-ante-isohep-2-enoyl-[acyl-carrier protein] => Ante-isoheptanoyl-ACP (ante-iso-C7:0ACP) + Nicotinamide adenine dinucleotide  (cytoplasm)
   Genes: SCO1814

51. 3-oxoacyl-[acyl-carrier-protein] synthase (ante-iso-C9:0), EC 2.3.1.179
   Ante-isoheptanoyl-ACP (ante-iso-C7:0ACP) + H+ + Malonyl-[acyl-carrier protein] => 3-Oxoante-isononanoyl-[acyl-carrier protein] + acyl carrier protein + CO2  (cytoplasm)
   Genes: SCO0548 or SCO2390 or SCO1266 or SCO3248

52. 3-oxoacyl-[acyl-carrier-protein] reductase (ante-iso-C9:0), EC 1.1.1.100
   3-Oxoante-isononanoyl-[acyl-carrier protein] + H+ + Nicotinamide adenine dinucleotide phosphate - reduced <=> (R)-3-Hydroxyante-isononanoyl-[acyl-carrier protein] + Nicotinamide adenine dinucleotide phosphate  (cytoplasm)
   Genes: fabG or fabG or SCO1346 or SCO1815 or SCI8.16 or SCO3502 or fabG or SCD31.06 or SCO6264 or SCO7266

53. 3-hydroxyacyl-[acyl-carrier-protein] dehydratase (ante-iso-C9:0), EC 4.2.1.58
   (R)-3-Hydroxyante-isononanoyl-[acyl-carrier protein] => H2O + trans-ante-isonon-2-enoyl-[acyl-carrier protein]  (cytoplasm)

54. enoyl-[acyl-carrier-protein] reductase (NADH) (ante-iso-C9:0), EC 1.3.1.9
   H+ + Nicotinamide adenine dinucleotide - reduced + trans-ante-isonon-2-enoyl-[acyl-carrier protein] => Ante-isononanoyl-ACP (ante-iso-C9:0ACP) + Nicotinamide adenine dinucleotide  (cytoplasm)
   Genes: SCO1814

55. 3-oxoacyl-[acyl-carrier-protein] synthase (ante-iso-C11:0), EC 2.3.1.179
   Ante-isononanoyl-ACP (ante-iso-C9:0ACP) + H+ + Malonyl-[acyl-carrier protein] => 3-Oxoante-isoundecanoyl-[acyl-carrier protein] + acyl carrier protein + CO2  (cytoplasm)
   Genes: SCO0548 or SCO2390 or SCO1266 or SCO3248

56. 3-oxoacyl-[acyl-carrier-protein] reductase (ante-iso-C11:0), EC 1.1.1.100
   3-Oxoante-isoundecanoyl-[acyl-carrier protein] + H+ + Nicotinamide adenine dinucleotide phosphate - reduced <=> (R)-3-Hydroxyante-isoundecanoyl-[acyl-carrier protein] + Nicotinamide adenine dinucleotide phosphate  (cytoplasm)
   Genes: fabG or fabG or SCO1346 or SCO1815 or SCI8.16 or SCO3502 or fabG or SCD31.06 or SCO6264 or SCO7266

57. 3-hydroxyacyl-[acyl-carrier-protein] dehydratase (ante-iso-C11:0), EC 4.2.1.58
   (R)-3-Hydroxyante-isoundecanoyl-[acyl-carrier protein] => H2O + trans-ante-isoundec-2-enoyl-[acyl-carrier protein]  (cytoplasm)

58. enoyl-[acyl-carrier-protein] reductase (NADH) (ante-iso-C11:0), EC 1.3.1.9
   H+ + Nicotinamide adenine dinucleotide - reduced + trans-ante-isoundec-2-enoyl-[acyl-carrier protein] => Ante-isoundecanoyl-ACP (ante-iso-C11:0ACP) + Nicotinamide adenine dinucleotide  (cytoplasm)
   Genes: SCO1814

59. 3-oxoacyl-[acyl-carrier-protein] synthase (ante-iso-C13:0), EC 2.3.1.179
   Ante-isoundecanoyl-ACP (ante-iso-C11:0ACP) + H+ + Malonyl-[acyl-carrier protein] => 3-Oxoante-isotridecanoyl-[acyl-carrier protein] + acyl carrier protein + CO2  (cytoplasm)
   Genes: SCO0548 or SCO2390 or SCO1266 or SCO3248

60. 3-oxoacyl-[acyl-carrier-protein] reductase (ante-iso-C13:0), EC 1.1.1.100
   3-Oxoante-isotridecanoyl-[acyl-carrier protein] + H+ + Nicotinamide adenine dinucleotide phosphate - reduced <=> (R)-3-Hydroxyante-isotridecanoyl-[acyl-carrier protein] + Nicotinamide adenine dinucleotide phosphate  (cytoplasm)
   Genes: fabG or fabG or SCO1346 or SCO1815 or SCI8.16 or SCO3502 or fabG or SCD31.06 or SCO6264 or SCO7266

61. 3-hydroxyacyl-[acyl-carrier-protein] dehydratase (ante-iso-C13:0), EC 4.2.1.58
   (R)-3-Hydroxyante-isotridecanoyl-[acyl-carrier protein] => H2O + trans-ante-isotridec-2-enoyl-[acyl-carrier protein]  (cytoplasm)

62. enoyl-[acyl-carrier-protein] reductase (NADH) (ante-iso-C13:0), EC 1.3.1.9
   H+ + Nicotinamide adenine dinucleotide - reduced + trans-ante-isotridec-2-enoyl-[acyl-carrier protein] => Ante-isotridecanoyl-ACP (ante-iso-C13:0ACP) + Nicotinamide adenine dinucleotide  (cytoplasm)
   Genes: SCO1814

63. 3-oxoacyl-[acyl-carrier-protein] synthase (ante-iso-C15:0), EC 2.3.1.179
   Ante-isotridecanoyl-ACP (ante-iso-C13:0ACP) + H+ + Malonyl-[acyl-carrier protein] => 3-Oxoante-isopentadecanoyl-[acyl-carrier protein] + acyl carrier protein + CO2  (cytoplasm)
   Genes: SCO0548 or SCO2390 or SCO1266 or SCO3248

64. 3-oxoacyl-[acyl-carrier-protein] reductase (ante-iso-C15:0), EC 1.1.1.100
   3-Oxoante-isopentadecanoyl-[acyl-carrier protein] + H+ + Nicotinamide adenine dinucleotide phosphate - reduced <=> (R)-3-Hydroxyante-isopentadecanoyl-[acyl-carrier protein] + Nicotinamide adenine dinucleotide phosphate  (cytoplasm)
   Genes: fabG or fabG or SCO1346 or SCO1815 or SCI8.16 or SCO3502 or fabG or SCD31.06 or SCO6264 or SCO7266

65. 3-hydroxyacyl-[acyl-carrier-protein] dehydratase (ante-iso-C15:0), EC 4.2.1.58
   (R)-3-Hydroxyante-isopentadecanoyl-[acyl-carrier protein] => H2O + trans-ante-isopentadec-2-enoyl-[acyl-carrier protein]  (cytoplasm)

66. enoyl-[acyl-carrier-protein] reductase (NADH) (ante-iso-C15:0), EC 1.3.1.9
   H+ + Nicotinamide adenine dinucleotide - reduced + trans-ante-isopentadec-2-enoyl-[acyl-carrier protein] => Ante-isopentadecanoyl-ACP (ante-iso-C15:0ACP) + Nicotinamide adenine dinucleotide  (cytoplasm)
   Genes: SCO1814

67. 3-oxoacyl-[acyl-carrier-protein] synthase (ante-iso-C17:0), EC 2.3.1.179
   Ante-isopentadecanoyl-ACP (ante-iso-C15:0ACP) + H+ + Malonyl-[acyl-carrier protein] => 3-Oxoante-isoheptadecanoyl-[acyl-carrier protein] + acyl carrier protein + CO2  (cytoplasm)
   Genes: SCO0548 or SCO2390 or SCO1266 or SCO3248

68. 3-oxoacyl-[acyl-carrier-protein] reductase (ante-iso-C17:0), EC 1.1.1.100
   3-Oxoante-isoheptadecanoyl-[acyl-carrier protein] + H+ + Nicotinamide adenine dinucleotide phosphate - reduced <=> (R)-3-Hydroxyante-isoheptadecanoyl-[acyl-carrier protein] + Nicotinamide adenine dinucleotide phosphate  (cytoplasm)
   Genes: fabG or fabG or SCO1346 or SCO1815 or SCI8.16 or SCO3502 or fabG or SCD31.06 or SCO6264 or SCO7266

69. 3-hydroxyacyl-[acyl-carrier-protein] dehydratase (ante-iso-C17:0), EC 4.2.1.58
   (R)-3-Hydroxyante-isoheptadecanoyl-[acyl-carrier protein] => H2O + trans-ante-isoheptadec-2-enoyl-[acyl-carrier protein]  (cytoplasm)

70. enoyl-[acyl-carrier-protein] reductase (NADH) (ante-iso-C17:0), EC 1.3.1.9
   H+ + Nicotinamide adenine dinucleotide - reduced + trans-ante-isoheptadec-2-enoyl-[acyl-carrier protein] => Ante-isoheptadecanoyl-ACP (ante-iso-C17:0ACP) + Nicotinamide adenine dinucleotide  (cytoplasm)
   Genes: SCO1814

71. acyl-(acyl carrier protein):phosphate acyltransferase (ante-iso-C17:0)
   Ante-isoheptadecanoyl-ACP (ante-iso-C17:0ACP) + H+ + Phosphate => acyl carrier protein + Ante-isoheptadecanoyl-phosphate (ante-iso-C17:0)  (cytoplasm)

72. Butyryl-CoA-ACP transacylase, EC 2.3.1.180
   acyl carrier protein + Butanoyl-CoA <=> Butyryl-ACP (n-C4:0ACP) + Coenzyme A  (cytoplasm)
   Genes: (SCO1271 or SCO2388 or SCO6564) and (acpP or SCF11.29c or 2SCG18.14c or 2SCG18.19c)

73. Isobutiryl-CoA-ACP transacylase, EC 2.3.1.180
   acyl carrier protein + Isobutyryl-CoA <=> Coenzyme A + Isobutyryl-ACP (iso-C4:0ACP)  (cytoplasm)
   Genes: (SCO1271 or SCO2388 or SCO6564) and (acpP or SCF11.29c or 2SCG18.14c or 2SCG18.19c)

74. 3-oxoacyl-[acyl-carrier-protein] synthase (iso-C6:0), EC 2.3.1.179
   H+ + Isobutyryl-ACP (iso-C4:0ACP) + Malonyl-[acyl-carrier protein] => 3-Oxoisohexanoyl-[acyl-carrier protein] + acyl carrier protein + CO2  (cytoplasm)
   Genes: SCO0548 or SCO2390 or SCO1266 or SCO3248

75. 3-oxoacyl-[acyl-carrier-protein] reductase (iso-C6:0), EC 1.1.1.100
   3-Oxoisohexanoyl-[acyl-carrier protein] + H+ + Nicotinamide adenine dinucleotide phosphate - reduced <=> (R)-3-Hydroxyisohexanoyl-[acyl-carrier protein] + Nicotinamide adenine dinucleotide phosphate  (cytoplasm)
   Genes: fabG or fabG or SCO1346 or SCO1815 or SCI8.16 or SCO3502 or fabG or SCD31.06 or SCO6264 or SCO7266

76. 3-hydroxyacyl-[acyl-carrier-protein] dehydratase (iso-C6:0), EC 4.2.1.58
   (R)-3-Hydroxyisohexanoyl-[acyl-carrier protein] => H2O + trans-isohex-2-enoyl-[acyl-carrier protein]  (cytoplasm)

77. enoyl-[acyl-carrier-protein] reductase (NADH) (iso-C6:0), EC 1.3.1.9
   H+ + Nicotinamide adenine dinucleotide - reduced + trans-isohex-2-enoyl-[acyl-carrier protein] => Isohexanoyl-ACP (iso-C6:0ACP) + Nicotinamide adenine dinucleotide  (cytoplasm)
   Genes: SCO1814

78. 3-oxoacyl-[acyl-carrier-protein] synthase (iso-C8:0), EC 2.3.1.179
   H+ + Isohexanoyl-ACP (iso-C6:0ACP) + Malonyl-[acyl-carrier protein] => 3-Oxoisooctanoyl-[acyl-carrier protein] + acyl carrier protein + CO2  (cytoplasm)
   Genes: SCO0548 or SCO2390 or SCO1266 or SCO3248

79. 3-oxoacyl-[acyl-carrier-protein] reductase (iso-C8:0), EC 1.1.1.100
   3-Oxoisooctanoyl-[acyl-carrier protein] + H+ + Nicotinamide adenine dinucleotide phosphate - reduced <=> (R)-3-Hydroxyisooctanoyl-[acyl-carrier protein] + Nicotinamide adenine dinucleotide phosphate  (cytoplasm)
   Genes: fabG or fabG or SCO1346 or SCO1815 or SCI8.16 or SCO3502 or fabG or SCD31.06 or SCO6264 or SCO7266

80. 3-hydroxyacyl-[acyl-carrier-protein] dehydratase (iso-C8:0), EC 4.2.1.58
   (R)-3-Hydroxyisooctanoyl-[acyl-carrier protein] => H2O + trans-isooct-2-enoyl-[acyl-carrier protein]  (cytoplasm)

81. enoyl-[acyl-carrier-protein] reductase (NADH) (iso-C8:0), EC 1.3.1.9
   H+ + Nicotinamide adenine dinucleotide - reduced + trans-isooct-2-enoyl-[acyl-carrier protein] => Isooctanoyl-ACP (iso-C8:0ACP) + Nicotinamide adenine dinucleotide  (cytoplasm)
   Genes: SCO1814

82. 3-oxoacyl-[acyl-carrier-protein] synthase (iso-C10:0), EC 2.3.1.179
   H+ + Isooctanoyl-ACP (iso-C8:0ACP) + Malonyl-[acyl-carrier protein] => 3-Oxoisodecanoyl-[acyl-carrier protein] + acyl carrier protein + CO2  (cytoplasm)
   Genes: SCO0548 or SCO2390 or SCO1266 or SCO3248

83. 3-oxoacyl-[acyl-carrier-protein] reductase (iso-C10:0), EC 1.1.1.100
   3-Oxoisodecanoyl-[acyl-carrier protein] + H+ + Nicotinamide adenine dinucleotide phosphate - reduced <=> (R)-3-Hydroxyisodecanoyl-[acyl-carrier protein] + Nicotinamide adenine dinucleotide phosphate  (cytoplasm)
   Genes: fabG or fabG or SCO1346 or SCO1815 or SCI8.16 or SCO3502 or fabG or SCD31.06 or SCO6264 or SCO7266

84. 3-hydroxyacyl-[acyl-carrier-protein] dehydratase (iso-C10:0), EC 4.2.1.58
   (R)-3-Hydroxyisodecanoyl-[acyl-carrier protein] => H2O + trans-isodec-2-enoyl-[acyl-carrier protein]  (cytoplasm)

85. enoyl-[acyl-carrier-protein] reductase (NADH) (iso-C10:0), EC 1.3.1.9
   H+ + Nicotinamide adenine dinucleotide - reduced + trans-isodec-2-enoyl-[acyl-carrier protein] => Isodecanoyl-ACP (iso-C10:0ACP) + Nicotinamide adenine dinucleotide  (cytoplasm)
   Genes: SCO1814

86. 3-oxoacyl-[acyl-carrier-protein] synthase (iso-C12:0), EC 2.3.1.179
   H+ + Isodecanoyl-ACP (iso-C10:0ACP) + Malonyl-[acyl-carrier protein] => 3-Oxoisododecanoyl-[acyl-carrier protein] + acyl carrier protein + CO2  (cytoplasm)
   Genes: SCO0548 or SCO2390 or SCO1266 or SCO3248

87. 3-oxoacyl-[acyl-carrier-protein] reductase (iso-C12:0), EC 1.1.1.100
   3-Oxoisododecanoyl-[acyl-carrier protein] + H+ + Nicotinamide adenine dinucleotide phosphate - reduced <=> (R)-3-Hydroxyisododecanoyl-[acyl-carrier protein] + Nicotinamide adenine dinucleotide phosphate  (cytoplasm)
   Genes: fabG or fabG or SCO1346 or SCO1815 or SCI8.16 or SCO3502 or fabG or SCD31.06 or SCO6264 or SCO7266

88. 3-hydroxyacyl-[acyl-carrier-protein] dehydratase (iso-C12:0), EC 4.2.1.58
   (R)-3-Hydroxyisododecanoyl-[acyl-carrier protein] => H2O + trans-isododec-2-enoyl-[acyl-carrier protein]  (cytoplasm)

89. enoyl-[acyl-carrier-protein] reductase (NADH) (iso-C12:0), EC 1.3.1.9
   H+ + Nicotinamide adenine dinucleotide - reduced + trans-isododec-2-enoyl-[acyl-carrier protein] => Isododecanoyl-ACP (iso-C12:0ACP) + Nicotinamide adenine dinucleotide  (cytoplasm)
   Genes: SCO1814

90. 3-oxoacyl-[acyl-carrier-protein] synthase (iso-C14:0), EC 2.3.1.179
   H+ + Isododecanoyl-ACP (iso-C12:0ACP) + Malonyl-[acyl-carrier protein] => 3-Oxoisotetradecanoyl-[acyl-carrier protein] + acyl carrier protein + CO2  (cytoplasm)
   Genes: SCO0548 or SCO2390 or SCO1266 or SCO3248

91. 3-oxoacyl-[acyl-carrier-protein] reductase (iso-C14:0), EC 1.1.1.100
   3-Oxoisotetradecanoyl-[acyl-carrier protein] + H+ + Nicotinamide adenine dinucleotide phosphate - reduced <=> (R)-3-Hydroxyisotetradecanoyl-[acyl-carrier protein] + Nicotinamide adenine dinucleotide phosphate  (cytoplasm)
   Genes: fabG or fabG or SCO1346 or SCO1815 or SCI8.16 or SCO3502 or fabG or SCD31.06 or SCO6264 or SCO7266

92. 3-hydroxyacyl-[acyl-carrier-protein] dehydratase (iso-C14:0), EC 4.2.1.58
   (R)-3-Hydroxyisotetradecanoyl-[acyl-carrier protein] => H2O + trans-isoetradec-2-enoyl-[acyl-carrier protein]  (cytoplasm)

93. enoyl-[acyl-carrier-protein] reductase (NADH) (iso-C14:0), EC 1.3.1.9
   H+ + Nicotinamide adenine dinucleotide - reduced + trans-isoetradec-2-enoyl-[acyl-carrier protein] => Isomyristoyl-ACP (iso-C14:0ACP) + Nicotinamide adenine dinucleotide  (cytoplasm)
   Genes: SCO1814

94. 3-oxoacyl-[acyl-carrier-protein] synthase (iso-C16:0), EC 2.3.1.179
   H+ + Isomyristoyl-ACP (iso-C14:0ACP) + Malonyl-[acyl-carrier protein] => 3-Oxoisohexadecanoyl-[acyl-carrier protein] + acyl carrier protein + CO2  (cytoplasm)
   Genes: SCO0548 or SCO2390 or SCO1266 or SCO3248

95. 3-oxoacyl-[acyl-carrier-protein] reductase (iso-C16:0), EC 1.1.1.100
   3-Oxoisohexadecanoyl-[acyl-carrier protein] + H+ + Nicotinamide adenine dinucleotide phosphate - reduced <=> R-3-hydroxyisopalmitoyl-[acyl-carrier protein] + Nicotinamide adenine dinucleotide phosphate  (cytoplasm)
   Genes: fabG or fabG or SCO1346 or SCO1815 or SCI8.16 or SCO3502 or fabG or SCD31.06 or SCO6264 or SCO7266

96. 3-hydroxyacyl-[acyl-carrier-protein] dehydratase (iso-C16:0), EC 4.2.1.58
   R-3-hydroxyisopalmitoyl-[acyl-carrier protein] => H2O + trans-isohexadec-2-enoyl-[acyl-carrier protein]  (cytoplasm)

97. enoyl-[acyl-carrier-protein] reductase (NADH) (iso-C16:0), EC 1.3.1.9
   H+ + Nicotinamide adenine dinucleotide - reduced + trans-isohexadec-2-enoyl-[acyl-carrier protein] => Isopalmitoyl-ACP (iso-C16:0ACP) + Nicotinamide adenine dinucleotide  (cytoplasm)
   Genes: SCO1814

98. 3-oxoacyl-[acyl-carrier-protein] synthase (iso-C18:0), EC 2.3.1.179
   H+ + Isopalmitoyl-ACP (iso-C16:0ACP) + Malonyl-[acyl-carrier protein] => 3-Oxoisooctadecanoyl-[acyl-carrier protein] + acyl carrier protein + CO2  (cytoplasm)
   Genes: SCO0548 or SCO2390 or SCO1266 or SCO3248

99. 3-oxoacyl-[acyl-carrier-protein] reductase (iso-C18:0), EC 1.1.1.100
   3-Oxoisooctadecanoyl-[acyl-carrier protein] + H+ + Nicotinamide adenine dinucleotide phosphate - reduced <=> (R)-3-Hydroxyisooctadecanoyl-[acyl-carrier protein] + Nicotinamide adenine dinucleotide phosphate  (cytoplasm)
   Genes: fabG or fabG or SCO1346 or SCO1815 or SCI8.16 or SCO3502 or fabG or SCD31.06 or SCO6264 or SCO7266

100. 3-hydroxyacyl-[acyl-carrier-protein] dehydratase (iso-C18:0), EC 4.2.1.58
   (R)-3-Hydroxyisooctadecanoyl-[acyl-carrier protein] => H2O + trans-isooctadec-2-enoyl-[acyl-carrier protein]  (cytoplasm)

101. enoyl-[acyl-carrier-protein] reductase (NADH) (iso-C18:0), EC 1.3.1.9
   H+ + Nicotinamide adenine dinucleotide - reduced + trans-isooctadec-2-enoyl-[acyl-carrier protein] => Isooctadecanoyl-ACP (iso-C18:0ACP) + Nicotinamide adenine dinucleotide  (cytoplasm)
   Genes: SCO1814

102. acyl-(acyl carrier protein):phosphate acyltransferase (iso-C18:0)
   H+ + Isooctadecanoyl-ACP (iso-C18:0ACP) + Phosphate => acyl carrier protein + Isooctadecanoyl-phosphate (n-C18:0)  (cytoplasm)

103. Isovaleryl-CoA-ACP transacylase, EC 2.3.1.180
   acyl carrier protein + Isovaleryl-CoA <=> Coenzyme A + Isovaleryl-ACP (iso-C5:0ACP)  (cytoplasm)
   Genes: (SCO1271 or SCO2388 or SCO6564) and (acpP or SCF11.29c or 2SCG18.14c or 2SCG18.19c)

104. 3-oxoacyl-[acyl-carrier-protein] synthase (iso-C7:0), EC 2.3.1.179
   H+ + Isovaleryl-ACP (iso-C5:0ACP) + Malonyl-[acyl-carrier protein] => 3-Oxoisoheptanoyl-[acyl-carrier protein] + acyl carrier protein + CO2  (cytoplasm)
   Genes: SCO0548 or SCO2390 or SCO1266 or SCO3248

105. 3-oxoacyl-[acyl-carrier-protein] reductase (iso-C7:0), EC 1.1.1.100
   3-Oxoisoheptanoyl-[acyl-carrier protein] + H+ + Nicotinamide adenine dinucleotide phosphate - reduced <=> (R)-3-Hydroxyisoheptanoyl-[acyl-carrier protein] + Nicotinamide adenine dinucleotide phosphate  (cytoplasm)
   Genes: fabG or fabG or SCO1346 or SCO1815 or SCI8.16 or SCO3502 or fabG or SCD31.06 or SCO6264 or SCO7266

106. 3-hydroxyacyl-[acyl-carrier-protein] dehydratase (iso-C7:0), EC 4.2.1.58
   (R)-3-Hydroxyisoheptanoyl-[acyl-carrier protein] => H2O + trans-isohep-2-enoyl-[acyl-carrier protein]  (cytoplasm)

107. enoyl-[acyl-carrier-protein] reductase (NADH) (iso-C7:0), EC 1.3.1.9
   H+ + Nicotinamide adenine dinucleotide - reduced + trans-isohep-2-enoyl-[acyl-carrier protein] => Isoheptanoyl-ACP (iso-C7:0ACP) + Nicotinamide adenine dinucleotide  (cytoplasm)
   Genes: SCO1814